Enzyme: salsolinol synthase
EC 3.5.99.12
Class: Hydrolases > Acting on carbon-nitrogen bonds, other than peptide bonds > In other compounds
Systematic name: (R)-salsolinol dopamine-hydrolase (acetaldehyde-forming)
Also called: Sal synthase

## Reaction
(R)-salsolinol + H2O = dopamine + acetaldehyde

## Reactions in KEGG
(R)-Salsolinol + H2O <=> Dopamine + Acetaldehyde (R13309)

## Substrates
(R)-salsolinol; H2O

## Products
dopamine; acetaldehyde

## Comment
The enzyme, present in mammalian brains, forms the catechol isoquinoline (R)-salsolinol. This compound can be metabolized to (R)-N-methylsalsolinol, a 1-methyl-4-phenylpyridinium-like neurotoxin that impairs the function of dopaminergic neurons, causing the clinical symptoms of Parkinson's disease.

## Orthologs
salsolinol synthase (UBCL1, K27544)

## History
EC 3.5.99.12 created 2024

## References
Naoi M et al. A novel enzyme enantio-selectively synthesizes (R)salsolinol, a precursor of a dopaminergic neurotoxin, N-methyl(R)salsolinol. Neurosci Lett 212:183-6 (1996) PMID:8843103
Naoi M et al. Involvement of endogenous N-methyl(R)salsolinol in Parkinson's disease: induction of apoptosis and protection by (-)deprenyl. J Neural Transm Suppl 111-21 (2000) PMID:11128601
Chen X et al. Isolation and Sequencing of Salsolinol Synthase, an Enzyme Catalyzing Salsolinol Biosynthesis. ACS Chem Neurosci 9:1388-1398 (2018) PMID:29602279
Xiong Q et al. Sal synthase induced cytotoxicity of PC12 cells through production of the dopamine metabolites salsolinol and N-methyl-salsolinol. J Integr Neurosci 21:71 (2022) PMID:35364659
